Reactions and enzymes of one metabolic pathway
1. UDP-glucuronate <=> UDP-apiose + CO2
   enzyme: no enzyme assigned;  (EC 4.1.1)
   note: UDP-D-apiose/UDP-D-xylose synthase   also forming UDP-D-xylose (see R01384); natural substrates
   ids: KEGG R01386; MetaCyc RXN-7770; SABIO-RK 1586
Gene names in square brackets are Swiss-Prot proteins with that EC number.

Pathway: UDP-D-apiose biosynthesis (from UDP-D-glucuronate) (MetaCyc pathway; reactions matched in BKMS-react)